Dihydrofurano-Derivatives (cpd26969) in ModelSEED biochemistry

formula C21H21O7, charge -1; SMILES COc1cc2occ(-c3ccc(O)cc3O)c(=O)c2c([O-])c1CCC(C)(C)O; InChIKey FUIDCBUVLDEBJL-UHFFFAOYSA-M

Synonyms: dihydrofurano derivative

MetaCyc Dihydrofurano-Derivatives

Formed in:
- NADPH + O2 + 3 H+ + 7-O-Methylluteone => H2O + NADP + Dihydrofurano-Derivatives (rxn17141, EC 1.14.99.34)
- 2 H+ + 7-O-methylluteone epoxide <=> Dihydrofurano-Derivatives (rxn47829)
- Donor-H2 + 7-O-methylluteone epoxide <=> Acceptor + Dihydrofurano-Derivatives (rxn57953)